Text mining of the figure suggests these Homo sapiens genes: TLR4, TOM1, SOCS1, TOLLIP, IRAK4, IRAK1, TRAF6, MYD88, TIRAP, MAL

Caption: Selection of miRNA implicated in the TLR4 signalling pathway. TLR4 signals via MyD88 and TIRAP/MAL to IRAKs 1 and 4. The TOM1/Tollip complex and SOCS1 are negative regulators of this pathway. The signal is transduced via TRAF6, TAK1 and IKK leading to activation of NF-κB via dissociation of IκB. κB-Ras2B is an IκB inhibitor. miRNA targeting components of TLR4 signalling are shown in boxes. MiR-145 [].
Paper: MicroRNAs in inflammatory lung disease - master regulators or target practice?. Irene K Oglesby, et al. Respir Res. 2010;11(1):148-148. PMC2984500, F2
Pathway figure: Selection of miRNA implicated in the TLR4 signalling pathway
